MNXR110827: R07119

Reaction: Glutathione episulfonium ion (MNXM1103628) = S-[2-(N7-Guanyl)ethyl]-N-acetyl-L-cysteine (MNXM12915)
Not balanced or not checked.

The same reaction in each source database:
- KEGG R07119: Glutathione episulfonium ion <=> S-[2-(N7-Guanyl)ethyl]-N-acetyl-L-cysteine
- ModelSEED rxn04922 (R07119): Glutathione episulfonium ion = S-[2-(N7-Guanyl)ethyl]-N-acetyl-L-cysteine
